Organism: Escherichia coli K-12 MG1655
Source: RegulonDB 14.5
Location: 2761351-2765153, reverse strand
Promoter sequences: the transcription start is the capital letter

Genes in order:
1. abpA (b2628): CP4-57 prophage; anti-bacteriophage protein AbpA
2. abpB (b2627): CP4-57 prophage; anti-bacteriophage protein AbpB

Transcription units:
- abpA, abpB. Weak evidence.

Operon: abpAB
